A compound

Properties
  Formula: C44H69N15O9S
  Exact mass: 983.5123
  Mol weight: 984.18
  Sequence: Tyr Gly Gly Phe Met Arg Arg Val-NH2
  Type: Peptide

Classification
  Bioactive peptides > Neuropeptides > Endogenous opioid peptide

The compound described above: Adrenorphin
KEGG compound C16108

Cross-references
  CAS: 88377-68-8
  PubChem: 47205418
  ChEBI: 80322
  J-GLOBAL: J138.351E
